Ferroptosis pathways
Targeting ferroptosis in breast cancer. Zhaoqing Li, et al. Biomark Res. 2020;8:58. PMC7643412, F1

Overview of ferroptosis pathways. Transferrin (Tf) with two ferric iron (Fe3+) combines with TFRC and then enters the cell through endocytosis. In endosomes, ferric iron is reduced to ferrous iron (Fe2+) and released into the cytoplasm through DMT1. Fe2+ is stored as ferritin or function in an active loose state termed “labile iron pool”. Ferritin can be degraded via ferritinophagy mediated by NCOA4 to release Fe2+ into the cytoplasm. It can also be encapsulated into a multivesicular body mediated by Prominin2 and then transported out of the cell in the form of an exosome. The P62/Keap1/NRF2/HO-1 pathway, inhibited by ARF, contributes to the increase in Fe2+ by catabolizing heme. HSPB1 is a negative regulator of ferroptosis by reducing iron uptake and inhibiting ROS production. After being acetized by acyl-CoA synthetase (mainly ACSL4), PUFA-CoA is integrated into the cell membrane as PUFA-LP by LPCAT3 and then oxidized through the Fenton reaction mediated by Fe2+ and enzymatic reaction mediated mainly by LOXs into lipid ROS, which is the main killer in ferroptosis. ETC of the mitochondrial contributes to the generation of lipid ROS, while GPX4 and ubiquinol transform lipid peroxidation into nontoxic production. FSP1 is responsible for the conversion of ubiquinone into ubiquinol by consuming NADPH. HMGCR mediates the production of MVA from HMG-CoA derived from acetyl-CoA. MVA provides ubiquinone for FSP1 via the mevalonate pathway and IPP for combination of Se to GPX4. GPX4 exerts its role in a GSH-dependent manner. GSH is synthesized from glutamate, cysteine, and glycine. Cysteine is derived from methionine via the sulfur transfer pathway and cystine. The transporter system xc−, composed by SLC3A2 and SLC7A11, is the cystine/glutamate antiporter that imports cystine into cells while exporting glutamate. The subunit SLC7A11 is upregulated by NRF2 and downregulated by p53 and BAP1. P53 also suppress ferroptosis by downregulating DDP4 and upregulating CDKN1A

Candidate Homo sapiens genes, from OCR of the figure and alias matching: BAP1, KEAP1, GSS, DPP4, HMGCR, KLHL27, GPX4, NCOA4, HSPB1, ACSL4, LPCAT3, GCH1
Candidate Mus musculus genes, from OCR of the figure and alias matching: Bap1, Keap1, Gss, Dpp4, Hmgcr, Ipp, Gpx4, Ncoa4, Hspb1, Acsl4, Lpcat3, Gch1
